Text mining of the figure suggests these Homo sapiens genes: MTOR, EGFR, EGF, TGFA, STAT3, GRB2

Caption: The EGFR receptor and its signaling cascade involved in cancer progression. (This figure is adapted from Ref –).
Paper: Bax/Bcl-2 Cascade Is Regulated by the EGFR Pathway: Therapeutic Targeting of Non-Small Cell Lung Cancer. Manzar Alam, et al. Front Oncol. 2022;12:869672. PMC8990771, F2
Pathway figure: Bax/Bcl-2 Cascade Is Regulated by the EGFR Pathway: Therapeutic Targeting of Non-Small Cell Lung Cancer
